Reaction: ATP + 1,5-Anhydro-D-mannitol <-> ADP + 1,5-Anhydro-D-mannitol 6-phosphate (SABIO-RK)

Saccharomyces cerevisiae: hexokinase (EC 2.7.1.1), HXK2 (P04807). Source: Substrate synergism and the kinetic mechanism of yeast hexokinase (PMID 7041974).
  - 1,5-Anhydro-D-mannitol + ATP => 1,5-Anhydro-D-mannitol 6-phosphate + ADP; cofactor Mg2+; rate law Random Bi Bi; pH 8, 25 °C; Km(1,5-Anhydro-D-mannitol) 0.0082 M, Vmax/Km(ATP) 0.0043, Km(ATP) 0.00152 ± 6e-05 M, specific enz. activity 2.217e-06 to 5.55e-06 katal l^-1, Vmax 0.1
  - 1,5-Anhydro-D-mannitol + ATP => 1,5-Anhydro-D-mannitol 6-phosphate + ADP; cofactor Mg2+; rate law Random Bi Bi; pH 8, 25 °C; specific enz. activity 2.217e-06 to 5.55e-06 katal l^-1, Kd(ATP) 0.0015 ± 0.0002 M, Kd(1,5-Anhydro-D-mannitol) 0.0137 ± 0.0016 M, Km(1,5-Anhydro-D-mannitol) 0.0082 ± 0.0008 M, Km(ATP) 0.00092 ± 9e-05 M, Vmax 0.08